MNXR204663: reaction in the MetaNetX namespace

Reaction: NADH (MNXM10) + trans-3-cis-5-dodecenoyl-[acyl-carrier protein] (MNXM1564101) = cis-dodec-5-enoyl-[acyl-carrier protein] (n-C12:1) (MNXM1563925) + NAD(+) (MNXM8)
Not balanced or not checked.

The same reaction in each source database:
- VMH EAR121x: h + Nicotinamide adenine dinucleotide - reduced + trans-3-cis-5-dodecenoyl-[acyl-carrier protein] => Nicotinamide adenine dinucleotide + cis-dodec-5-enoyl-[acyl-carrier protein] (n-C12:1)
